Causal activity model. Organism: Danio rerio.

1. activity of prox1a [PMID 40750918]
   is causally upstream of or within enteric nervous system development [PMID 40750918]

Gene products: prox1a

Model: enteric nervous system development enabled by prox1a Drer